sodium pentaborate
Mus musculus, Comparative Toxicogenomics Database, MeSH C538809

Sodium pentaborate results in increased expression of mRNA:
- Akt1, Bcl2, Gck, Il4, Ins1, Ins2, Pdx1, Slc2a2, Tgfb1 (PMID 31368021)
- Ccnd1 (PMID 28285642)

Sodium pentaborate results in decreased expression of mRNA:
- Bax, Casp3 (PMID 31368021)

Sodium pentaborate analog results in increased expression of mRNA:
- Fn1, Lama5 (PMID 27206737)

Sodium pentaborate results in decreased expression of protein:
- Gapdh, Mmp2 (PMID 28285642)

Interactions in context:
- sodium pentaborate inhibits the reaction [[Dexamethasone co-treated with 1-Methyl-3-isobutylxanthine co-treated with INS protein] results in increased expression of ADIPOQ mRNA] (PMID 28285642)
- sodium pentaborate inhibits the reaction [[Dexamethasone co-treated with 1-Methyl-3-isobutylxanthine co-treated with INS protein] results in increased expression of and results in increased secretion of ADIPOQ protein] (PMID 28285642)
- sodium pentaborate inhibits the reaction [[Dexamethasone co-treated with 1-Methyl-3-isobutylxanthine co-treated with INS protein] results in increased expression of AGT mRNA] (PMID 28285642)
- sodium pentaborate inhibits the reaction [[Dexamethasone co-treated with 1-Methyl-3-isobutylxanthine co-treated with INS protein] results in decreased expression of CCND1 protein] (PMID 28285642)
- CTNNB1 protein promotes the reaction [sodium pentaborate inhibits the reaction [[Dexamethasone co-treated with 1-Methyl-3-isobutylxanthine co-treated with INS protein] results in increased expression of CEBPA protein]] (PMID 28285642)
- sodium pentaborate inhibits the reaction [[Dexamethasone co-treated with 1-Methyl-3-isobutylxanthine co-treated with INS protein] results in increased expression of CEBPA mRNA] (PMID 28285642)
- sodium pentaborate inhibits the reaction [[Dexamethasone co-treated with 1-Methyl-3-isobutylxanthine co-treated with INS protein] results in increased expression of CEBPA protein] (PMID 28285642)
- sodium pentaborate inhibits the reaction [[Dexamethasone co-treated with 1-Methyl-3-isobutylxanthine co-treated with INS protein] results in increased expression of CEBPB mRNA] (PMID 28285642)
- CTNNB1 protein promotes the reaction [sodium pentaborate inhibits the reaction [[Dexamethasone co-treated with 1-Methyl-3-isobutylxanthine co-treated with INS protein] results in increased expression of FABP4 protein]] (PMID 28285642)
- CTNNB1 protein promotes the reaction [sodium pentaborate inhibits the reaction [[Dexamethasone co-treated with 1-Methyl-3-isobutylxanthine co-treated with INS protein] results in increased expression of PPARG protein]] (PMID 28285642)
- sodium pentaborate inhibits the reaction [[Dexamethasone co-treated with 1-Methyl-3-isobutylxanthine co-treated with INS protein] results in decreased expression of CTNNB1 protein] (PMID 28285642)
- sodium pentaborate inhibits the reaction [[Dexamethasone co-treated with 1-Methyl-3-isobutylxanthine co-treated with INS protein] results in decreased expression of DVL2 mRNA] (PMID 28285642)
- sodium pentaborate inhibits the reaction [[Dexamethasone co-treated with 1-Methyl-3-isobutylxanthine co-treated with INS protein] results in increased expression of FABP4 mRNA] (PMID 28285642)
- sodium pentaborate inhibits the reaction [[Dexamethasone co-treated with 1-Methyl-3-isobutylxanthine co-treated with INS protein] results in increased expression of FABP4 protein] (PMID 28285642)
- sodium pentaborate inhibits the reaction [[Dexamethasone co-treated with 1-Methyl-3-isobutylxanthine co-treated with INS protein] results in increased expression of FASN mRNA] (PMID 28285642)
- sodium pentaborate promotes the reaction [[Dexamethasone co-treated with 1-Methyl-3-isobutylxanthine co-treated with INS protein] results in increased expression of FGF2 protein] (PMID 28285642)
- sodium pentaborate inhibits the reaction [[Dexamethasone co-treated with 1-Methyl-3-isobutylxanthine co-treated with INS protein] results in increased expression of GAS6 protein] (PMID 28285642)
- sodium pentaborate promotes the reaction [[Dexamethasone co-treated with 1-Methyl-3-isobutylxanthine co-treated with INS protein] results in increased expression of IL6 mRNA] (PMID 28285642)
- sodium pentaborate inhibits the reaction [[Dexamethasone co-treated with 1-Methyl-3-isobutylxanthine co-treated with INS protein] results in increased expression of KLF5 mRNA] (PMID 28285642)
- sodium pentaborate inhibits the reaction [[Dexamethasone co-treated with 1-Methyl-3-isobutylxanthine co-treated with INS protein] results in increased expression of LEP mRNA] (PMID 28285642)
- sodium pentaborate inhibits the reaction [[Dexamethasone co-treated with 1-Methyl-3-isobutylxanthine co-treated with INS protein] results in increased expression of LIPE mRNA] (PMID 28285642)
- sodium pentaborate inhibits the reaction [[Dexamethasone co-treated with 1-Methyl-3-isobutylxanthine co-treated with INS protein] results in increased expression of PPARG mRNA] (PMID 28285642)
- sodium pentaborate inhibits the reaction [[Dexamethasone co-treated with 1-Methyl-3-isobutylxanthine co-treated with INS protein] results in increased expression of PPARG protein] (PMID 28285642)
- sodium pentaborate inhibits the reaction [[Dexamethasone co-treated with 1-Methyl-3-isobutylxanthine co-treated with INS protein] results in increased expression of SLC2A4 mRNA] (PMID 28285642)
- sodium pentaborate inhibits the reaction [[Dexamethasone co-treated with 1-Methyl-3-isobutylxanthine co-treated with INS protein] results in increased expression of SLC2A4 protein] (PMID 28285642)
- sodium pentaborate inhibits the reaction [[Dexamethasone co-treated with 1-Methyl-3-isobutylxanthine co-treated with INS protein] results in increased expression of SREBF1 mRNA] (PMID 28285642)
- sodium pentaborate inhibits the reaction [[Dexamethasone co-treated with 1-Methyl-3-isobutylxanthine co-treated with INS protein] results in increased expression of TNFRSF1A protein] (PMID 28285642)
- sodium pentaborate inhibits the reaction [[Dexamethasone co-treated with 1-Methyl-3-isobutylxanthine co-treated with INS protein] results in increased phosphorylation of MAPK1 protein] (PMID 28285642)
- sodium pentaborate inhibits the reaction [[Dexamethasone co-treated with 1-Methyl-3-isobutylxanthine co-treated with INS protein] results in increased phosphorylation of MAPK3 protein] (PMID 28285642)
- sodium pentaborate results in decreased expression of and results in decreased secretion of LEP protein (PMID 28285642)
- sodium pentaborate analog inhibits the reaction [Lipopolysaccharides results in increased expression of NOS2 mRNA] (PMID 27206737)
- sodium pentaborate analog inhibits the reaction [Lipopolysaccharides results in increased expression of PTGS2 mRNA] (PMID 27206737)

Effects on cell and tissue processes:
- sodium pentaborate inhibits the reaction [[Dexamethasone co-treated with 1-Methyl-3-isobutylxanthine co-treated with INS protein] results in increased activation of protein kinase B activity], in 3T3-L1 Cells (PMID 28285642)
- sodium pentaborate analog results in increased cell population proliferation, in Fibroblasts, Cell Line (PMID 27206737)
- sodium pentaborate analog inhibits the reaction [Lipopolysaccharides results in increased nitric oxide biosynthetic process], in RAW 264.7 Cells (PMID 27206737)
- sodium pentaborate results in decreased positive regulation of cell population proliferation, in 3T3-L1 Cells (PMID 28285642)
- sodium pentaborate results in decreased positive regulation of cell population proliferation, in Induced Pluripotent Stem Cells, Cell Line, Tumor (PMID 28285642)
- sodium pentaborate results in decreased positive regulation of cell population proliferation, in Adipocytes, Multipotent Stem Cells, Cell Line (PMID 28285642)
- sodium pentaborate results in increased positive regulation of cell population proliferation, in Insulin-Secreting Cells, Cell Line, Tumor (PMID 31368021)
- sodium pentaborate results in decreased positive regulation of fat cell differentiation, in 3T3-L1 Cells (PMID 28285642)
- sodium pentaborate results in decreased positive regulation of fat cell differentiation, in Induced Pluripotent Stem Cells, Cell Line, Tumor (PMID 28285642)
- sodium pentaborate results in decreased positive regulation of fat cell differentiation, in Adipocytes, Multipotent Stem Cells, Cell Line (PMID 28285642)
- sodium pentaborate results in increased positive regulation of glutathione peroxidase activity, in Insulin-Secreting Cells, Cell Line, Tumor (PMID 31368021)
- sodium pentaborate results in increased positive regulation of insulin secretion, in Insulin-Secreting Cells, Cell Line, Tumor (PMID 31368021)
- sodium pentaborate results in increased positive regulation of lipid catabolic process, in 3T3-L1 Cells (PMID 28285642)
- CTNNB1 protein promotes the reaction [sodium pentaborate inhibits the reaction [[Dexamethasone co-treated with 1-Methyl-3-isobutylxanthine co-treated with INS protein] results in increased positive regulation of lipid storage]], in 3T3-L1 Cells (PMID 28285642)
- sodium pentaborate inhibits the reaction [[Dexamethasone co-treated with 1-Methyl-3-isobutylxanthine co-treated with INS protein] results in increased positive regulation of lipid storage], in 3T3-L1 Cells (PMID 28285642)
- sodium pentaborate inhibits the reaction [[Dexamethasone co-treated with 1-Methyl-3-isobutylxanthine co-treated with INS protein] results in increased positive regulation of lipid storage], in Induced Pluripotent Stem Cells, Cell Line, Tumor (PMID 28285642)
- sodium pentaborate inhibits the reaction [[Dexamethasone co-treated with 1-Methyl-3-isobutylxanthine co-treated with INS protein] results in increased positive regulation of lipid storage], in Adipocytes, Multipotent Stem Cells, Cell Line (PMID 28285642)
- sodium pentaborate inhibits the reaction [[Dexamethasone co-treated with 1-Methyl-3-isobutylxanthine co-treated with INS protein] results in increased positive regulation of mitotic cell cycle phase transition], in 3T3-L1 Cells (PMID 28285642)
- sodium pentaborate results in decreased positive regulation of sequestering of triglyceride, in 3T3-L1 Cells (PMID 28285642)
- sodium pentaborate results in increased positive regulation of superoxide dismutase activity, in Insulin-Secreting Cells, Cell Line, Tumor (PMID 31368021)
- sodium pentaborate analog results in increased wound healing, spreading of cells, in Fibroblasts, Cell Line (PMID 27206737)
